Organism: Escherichia coli K-12 MG1655
General function: transcription, DNA-templated
Specific function: Dual-function protein that regulates the transcription of class 2 flagellar operons and that also acts as an export chaperone for the filament-capping protein FliD. As a transcriptional regulator, acts as an anti-FlhDC factor; it directly binds FlhC, thus inhibiting the binding of the FlhC/FlhD complex to class 2 promoters, resulting in decreased expression of class 2 flagellar operons. As a chaperone, effects FliD transition to the membrane by preventing its premature polymerization, and by directing it to the export apparatus.

Gene Ontology
Function: bacterial-type flagellum organization; cytosol; negative regulation of bacterial-type flagellum assembly; protein folding; regulation of transcription, DNA-templated; transcription, DNA-templated

Protein: Flagellar protein FliT (fliT, b1926, UniProt P0ABY2)